Embryonic stem cell pluripotency pathways
Homo sapiens pathway, WikiPathways WP3931
This pathway was inferred from Mus musculus pathway "ESC Pluripotency Pathways", WP339 revision 9831, with a 97.0% conversion rate.
Classified as: embryonic stem cell; the extracellular signal-regulated Raf/Mek/Erk signaling pathway

The cytokine LIF and its downstream effector STAT3 are essential for maintenance of pluripotency in mouse ES cells. The requirement for the transcription factor Oct3/4 for ES cell pluripotency is also well-documented. However, LIF is not involved in self-renewal of human ES cells, suggesting that other pathways must play an important role in this process. The importance of other signal transduction pathways, including BMP and Wnt signalings, as well as novel transcription factors such as Nanog, is now being recognized. 
Pathway source: Intracellular Signaling Pathways Regulating Pluripotency of Embryonic Stem Cells, Okita et al, Current Stem Cell Research and Therapy, 2006, 1, 103-111.

Proteins on this pathway have targeted assays available via the CPTAC Assay Portal.

Steps of the pathway:
- Group object (WNT3, WNT5B, WNT7A, WNT5A, WNT16, WNT10A, WNT7B, WNT2, WNT9B, WNT3A, WNT11, WNT4, WNT1, WNT6, WNT10B, WNT2B) -> FZD6:FZD4:FZD8:FZD9:FZD2:FZD5:FZD7:FZD1:LRP5:FZD3:LRP6 complex
- FZD6:FZD4:FZD8:FZD9:FZD2:FZD5:FZD7:FZD1:LRP5:FZD3:LRP6 complex -> Group object (DVL3, DVL1, DVL2)
- Group object (DVL3, DVL1, DVL2) -| AXIN1
- Group object (FGF1, FGF16, FGF6, FGF19, FGF22, FGF10, FGF9, FGF20, FGF11, FGF17, FGF18, FGF14, FGF23, FGF5, FGF2, FGF12, FGF21, FGF3, FGF13, FGF7, FGF8, FGF4) -> Group object (FGFR1, FGFR3, FGFR4 {P}, FGFR2)
- Group object (FGFR1, FGFR3, FGFR4 {P}, FGFR2) -> Group object (SOS1, GRB2)
- Group object (SOS1, GRB2) -> GAB1
- GAB1 -> Group object (PIK3CD, PIK3R2)
- NOG -| BMP4
- BMP4 -> ACTR2:BMPR1A:ACVR1:BMPR2:ACVR2B:BMPR1B complex
- Group object (PDGFA, PDGFB) -> Group object (PDGFRA, PDGFRB {P})
- Group object (PDGFRA, PDGFRB {P}) -> Group object (SOS1, GRB2)
- Group object (PDGFRA, PDGFRB {P}) -> Group object (PIK3CD, PIK3R2)
- EGF -> EGFR {P}
- EGFR {P} -> Group object (SOS1, GRB2)
- LIF -> Group object (JAK1, IL6ST, LIFR)
- Dorsomorphin -| ACTR2:BMPR1A:ACVR1:BMPR2:ACVR2B:BMPR1B complex
- LRP5 -> PDE; PKC; JNK (Ca²⁺) (dashed line)
- PIP2 {P} -> PIP3 (promoted by Group object (PIK3CD, PIK3R2))
- PIP3 -> PIP2 (promoted by PTEN)
- PIP3 binds Group object (AKT3, AKT2, AKT1)
- Group object (AKT3, AKT2, AKT1) -> (MDM2, MTOR, IKK)
- Group object (AKT3, AKT2, AKT1) -| Group object (MAPK7, MAPK1, MAPK6, MAPK4, MAPK12)
- Group object (AKT3, AKT2, AKT1) -| GSK3B
- Group object (MAPK7, MAPK1, MAPK6, MAPK4, MAPK12) -> (JUN, ELK1, FOS)
- (JUN, ELK1, FOS) -| Self-renewal
- GSK3B -| Myc
- Myc -> Self-renewal
- PTPN11 -> PTPN11 {P} (with JAK1; this step binds Binding)
- PTPN11 {P} binds GAB1
- PTPN11 {P} binds GRB2
- Group object (SMAD5, SMAD1, SMAD9) -> Group object (SMAD1 {P}, SMAD5 {P}, SMAD9 {P}) (inhibited by Group object (SMAD7, SMAD6))
- Group object (SMAD1 {P}, SMAD5 {P}, SMAD9 {P}) -> SMAD5:SMAD1:SMAD9:SMAD4 complex (inhibited by Group object (SMAD7, SMAD6); promoted by SMAD4)
- SMAD5:SMAD1:SMAD9:SMAD4 complex -| Group object (MAPK7, MAPK1, MAPK6, MAPK4, MAPK12)
- SMAD5:SMAD1:SMAD9:SMAD4 complex -> SMAD1:SMAD5:SMAD9:SMAD4 complex
- SMAD1:SMAD5:SMAD9:SMAD4 complex drives transcription or translation of Self-renewal (dashed line)
- STAT3 -> STAT3 {P} (with JAK1)
- STAT3 {P} -> Group object (STAT3 {P}) (dashed line)
- Group object (STAT3 {P}) -> Group object (STAT3 {P})
- Group object (STAT3 {P}) drives transcription or translation of Myc
- GPCR-arrestin signals -> Group object (DVL3, DVL1, DVL2) (dashed line)
- ERAS -> Group object (PIK3CD, PIK3R2)
- Gi signaling -> Group object (MAPK7, MAPK1, MAPK6, MAPK4, MAPK12) (dashed line)
- G12 signaling -> Group object (AKT3, AKT2, AKT1) (dashed line)
- CTNNB1 -> CTNNB1 {P} (with GSK3B:AXIN1:APC complex)
- CTNNB1 -> Group object (HNF1A, CTNNB1)
- CTNNB1 {P} -> Degradation of beta-catenin (dashed line)
- Group object (HNF1A, CTNNB1) drives transcription or translation of Self-renewal (dashed line)
- (GDP, HRAS) -> (HRAS, GTP) (with Group object (SOS1, GRB2))
- (HRAS, GTP) -> (GDP, HRAS)
- (HRAS, GTP) -> Group object (BRAF, RAF1, ARAF)
- Group object (BRAF, RAF1, ARAF) -> Group object (MAP2K1, MAP2K3, SELENOP, MAP2K5, MAP2K6, MAP2K2)
- Group object (MAP2K1, MAP2K3, SELENOP, MAP2K5, MAP2K6, MAP2K2) -> Group object (MAPK7, MAPK1, MAPK6, MAPK4, MAPK12)

Gene products (118): FZD6, AKT3, DVL3, ACTR2, SMAD1, GSK3B, SMAD5, MYC, HRAS, BMPR1A, BRAF, PDGFA, WNT3, FGF1, SMAD7, WNT5B, FGF16, PDGFB, FGF6, FGF19, ACVR1, FGFR1, MAP2K1, CTNNB1, FZD4, FGF22, DVL1, JAK1, BMPR2, JUN, FGF10, PIK3CD, FGF9, FZD8, STAT3, SOS1, FGF20, AKT2, RAF1, FGF11, WNT7A, FZD9, IL6ST, FGFR3, WNT5A, MAPK7, FZD2, FGF17, FZD5, WNT16, FGF18, FZD7, FZD1, EGFR, MDM2, WNT10A, ACVR2B, FGFR4, FGFR2, PDGFRA, MAPK1, NOG, ARAF, MTOR, SMAD4, WNT7B, SMAD9, MAP2K3, SELENOP, LIF, LIFR, WNT2, MAP2K5, PIK3R2, LRP5, WNT9B, AXIN1, ELK1, FGF14, WNT3A, BMPR1B, MAPK6, PTPN11, FGF23, FGF5, GAB1, PTEN, WNT11, GRB2, DVL2, APC, AKT1, HNF1A, WNT4, SMAD6, FGF2, WNT1, MAPK4, FGF12, FGF21, WNT6, EGF, MAPK12, FZD3, WNT10B, PDGFRB, FOS, FGF3, FGF13, MAP2K6, MAP2K2, FGF7, BMP4, FGF8, ERAS, FGF4, WNT2B, LRP6

Small molecules: Ca²⁺, PIP2, GDP, Dorsomorphin, PIP3, GTP

Diagram labels: Ras/ERK pathway; Wnt signaling; BMP signaling; LIF signaling; PI3 Kinase / Akt signaling; Non-canonical pathway; R-Smad / Co-Smad complex; Nucleus
Notes on components:
- Dorsomorphin: Also known as Compound C
Literature for components:
- NOG: PMID 15867910
- Dorsomorphin: PMID 18682835, 11602624
References:
- Zhou G et al. (2001) Role of AMP-activated protein kinase in mechanism of metformin action. J Clin Invest. PMID 11602624
- Yuasa S et al. (2005) Transient inhibition of BMP signaling by Noggin induces cardiomyocyte differentiation of mouse embryonic stem cells. Nat Biotechnol. PMID 15867910
- Hao J et al. (2008) Dorsomorphin, a selective small molecule inhibitor of BMP signaling, promotes cardiomyogenesis in embryonic stem cells. PLoS ONE. PMID 18682835
- Okita K et al. (2006) Intracellular signaling pathways regulating pluripotency of embryonic stem cells. Curr Stem Cell Res Ther. PMID 18220859